The Aminobenzyl Carbon-arsenic Defining Exporter (ABCDE) Family (TC 2.A.131)

Transporter Classification Database family. Class 2: Electrochemical Potential-driven Transporters; subclass 2.A: Porters (uniporters, symporters, antiporters). Superfamily: LysE Superfamily.

2. A.131. The Aminobenzyl Carbon-arsenic Defining Exporter (ABCDE) Family Organoarsenical biotransformations are important components of the global cycling of arsenic. Roxarsone (3-nitro-4-hydroxybenzenearsenate or Rox(V)) and nitarsone (4-nitrobenzene arsenate or Nit(V)) are synthetic aromatic organoarsenicals used in the poultry industry as additives to prevent coccidiosis and improve feed efficiency. Chen et al. 2019 described a novel pathway of resistance to roxarsone and nitarsone involving biotransformation of their trivalent forms (Rox(III)) and (Nit(III)) to the trivalent organoarsenicals, 3-amino-4-hydroxybenzene arsonic acid HAPA(III) and 3-amino-benzene arsonic acid (pAsA(III)), coupled to active extrusion of the aromatic aminobenezylarsenicals from the cells. The arsE, arsF, and arsG genes were cloned from the arsenic island in the chromosome of Shewanella putrefaciens 200. When expressed in Escherichia coli together, but not alone, arsEFG conferred resistance to Rox(III) and Nit(III) and decreased the accumulation of both. The cells transformed Rox(III) or Nit(III) to HAPA(III) or pAsA(III) by reducing the nitro group to an amine. Everted membrane vesicles from cells expressing arsG accumulated HAPA(III) or pAsA(III). Our data indicate that ArsE and ArsF together reduce Rox(III) or Nit(III) to HAPA(III) or pAsA(III), which are extruded from the cells by the efflux permease ArsG. Identification of the coupled pathway of ArsE, ArsF, and ArsG catalysis is a molecular description of a novel pathway for resistance to roxarsone and nitarsone (Chen et al. 2019).